Organism: Chlorobium luteolum (strain DSM 273 / BCRC 81028 / 2530) (Pelodictyon luteolum)

Member: Bifunctional protein FolD, gene folD (Plut_0927), UniProt Q3B4E2, EC 1.5.1.5, 3.5.4.9
  (6R)-5,10-methylene-5,6,7,8-tetrahydrofolate + NADP(+) = (6R)-5,10-methenyltetrahydrofolate + NADPH [RHEA:22812]
  (6R)-5,10-methenyltetrahydrofolate + H2O = (6R)-10-formyltetrahydrofolate + H(+) [RHEA:23700]
  Evidence for the pathway: by sequence model
Member: Serine hydroxymethyltransferase, gene glyA (Plut_1590), UniProt Q3B2I7, EC 2.1.2.1
  (6R)-5,10-methylene-5,6,7,8-tetrahydrofolate + glycine + H2O = (6S)-5,6,7,8-tetrahydrofolate + L-serine [RHEA:15481]
  Cofactors: pyridoxal 5'-phosphate
  Location: Cytoplasm
  Function: Catalyzes the reversible interconversion of serine and glycine with tetrahydrofolate (THF) serving as the one-carbon carrier. This reaction serves as the major source of one-carbon groups required for the biosynthesis of purines, thymidylate, methionine, and other important biomolecules. Also exhibits THF-independent aldolase activity toward beta-hydroxyamino acids, producing glycine and aldehydes, via a retro-aldol mechanism.
  Evidence for the pathway: by sequence model

Pathway: tetrahydrofolate interconversion (one-carbon metabolism) in Chlorobium luteolum (strain DSM 273 / BCRC 81028 / 2530) (Pelodictyon luteolum).
